Acetaminophen (part 6 of 8)
Homo sapiens, Comparative Toxicogenomics Database, MeSH D000082

- [Acetaminophen co-treated with Lipopolysaccharides] results in decreased expression of NDUFAF6 mRNA (PMID 31059760)
- [Acetaminophen co-treated with Lipopolysaccharides] results in decreased expression of NDUFB1 mRNA (PMID 31059760)
- [Acetaminophen co-treated with Lipopolysaccharides] results in decreased expression of NDUFB10 mRNA (PMID 31059760)
- [Acetaminophen co-treated with Lipopolysaccharides] results in decreased expression of NDUFB3 mRNA (PMID 31059760)
- [Acetaminophen co-treated with Lipopolysaccharides] results in decreased expression of NDUFB4 mRNA (PMID 31059760)
- [Acetaminophen co-treated with Lipopolysaccharides] results in decreased expression of NDUFB5 mRNA (PMID 31059760)
- [Acetaminophen co-treated with Lipopolysaccharides] results in decreased expression of NDUFB6 mRNA (PMID 31059760)
- [Acetaminophen co-treated with Lipopolysaccharides] results in decreased expression of NDUFB7 mRNA (PMID 31059760)
- [Acetaminophen co-treated with Lipopolysaccharides] results in decreased expression of NDUFB8 mRNA (PMID 31059760)
- [Acetaminophen co-treated with Lipopolysaccharides] results in decreased expression of NDUFB9 mRNA (PMID 31059760)
- [Acetaminophen co-treated with Lipopolysaccharides] results in decreased expression of NDUFC1 mRNA (PMID 31059760)
- [Acetaminophen co-treated with Lipopolysaccharides] results in decreased expression of NDUFS1 mRNA (PMID 31059760)
- [Acetaminophen co-treated with Lipopolysaccharides] results in decreased expression of NDUFS2 mRNA (PMID 31059760)
- [Acetaminophen co-treated with Lipopolysaccharides] results in decreased expression of NDUFS3 mRNA (PMID 31059760)
- [Acetaminophen co-treated with Lipopolysaccharides] results in decreased expression of NDUFS4 mRNA (PMID 31059760)
- [Acetaminophen co-treated with Lipopolysaccharides] results in decreased expression of NDUFS5 mRNA (PMID 31059760)
- [Acetaminophen co-treated with Lipopolysaccharides] results in decreased expression of NDUFS6 mRNA (PMID 31059760)
- [Acetaminophen co-treated with Lipopolysaccharides] results in decreased expression of NDUFS8 mRNA (PMID 31059760)
- [Acetaminophen co-treated with Lipopolysaccharides] results in decreased expression of NDUFV1 mRNA (PMID 31059760)
- [Acetaminophen co-treated with Lipopolysaccharides] results in decreased expression of NDUFV2 mRNA (PMID 31059760)
- [Acetaminophen co-treated with Lipopolysaccharides] results in increased expression of NDUFV3 mRNA (PMID 31059760)
- [Acetaminophen co-treated with Glycochenodeoxycholic Acid co-treated with Deoxycholic Acid co-treated with Chenodeoxycholic Acid co-treated with Glycodeoxycholic Acid co-treated with Glycocholic Acid] results in increased expression of NEBL mRNA (PMID 34589561)
- 2-(2-amino-3-methoxyphenyl)-4H-1-benzopyran-4-one inhibits the reaction [[Chlorogenic Acid co-treated with Acetaminophen] results in increased phosphorylation of and affects the localization of and results in increased activity of NFE2L2 protein] (PMID 29136249)
- [Chlorogenic Acid co-treated with Acetaminophen] results in increased activity of and affects the localization of NFE2L2 protein (PMID 29136249)
- [Chlorogenic Acid co-treated with Acetaminophen] results in increased phosphorylation of and affects the localization of and results in increased activity of NFE2L2 protein (PMID 29136249)
- [Curcumin co-treated with Acetaminophen] results in increased expression of NFE2L2 mRNA (PMID 35243748)
- [Curcumin co-treated with Acetaminophen] results in increased expression of NFE2L2 protein (PMID 35243748)
- NFE2L2 protein affects the susceptibility to Acetaminophen (PMID 21540358)
- SHP protein inhibits the reaction [Acetaminophen results in increased expression of NFE2L2 protein] (PMID 37792503)
- [tanshinone co-treated with Acetaminophen] results in increased expression of NFE2L2 mRNA (PMID 35243748)
- [tanshinone co-treated with Acetaminophen] results in increased expression of NFE2L2 protein (PMID 35243748)
- U 0126 inhibits the reaction [[Chlorogenic Acid co-treated with Acetaminophen] results in increased phosphorylation of and affects the localization of and results in increased activity of NFE2L2 protein] (PMID 29136249)
- [Dietary Carbohydrates co-treated with Acetaminophen] results in decreased expression of NFKBIA mRNA (PMID 17093179)
- NOP16 gene polymorphism affects the susceptibility to Acetaminophen (PMID 26104854)
- Chlorogenic Acid inhibits the reaction [Acetaminophen results in decreased expression of NQO1 mRNA] (PMID 29136249)
- Chlorogenic Acid inhibits the reaction [Acetaminophen results in decreased expression of NQO1 protein] (PMID 29136249)
- SHP protein inhibits the reaction [Acetaminophen results in increased expression of NQO1 protein] (PMID 37792503)
- [Glycochenodeoxycholic Acid co-treated with Deoxycholic Acid co-treated with Chenodeoxycholic Acid co-treated with Glycodeoxycholic Acid co-treated with Glycocholic Acid co-treated with Acetaminophen] results in decreased expression of NR0B2 mRNA (PMID 33819548)
- [Glycochenodeoxycholic Acid co-treated with Deoxycholic Acid co-treated with Chenodeoxycholic Acid co-treated with Glycodeoxycholic Acid co-treated with Glycocholic Acid co-treated with Acetaminophen] results in decreased expression of NR1H3 mRNA (PMID 33819548)
- [Glycochenodeoxycholic Acid co-treated with Deoxycholic Acid co-treated with Chenodeoxycholic Acid co-treated with Glycodeoxycholic Acid co-treated with Glycocholic Acid co-treated with Acetaminophen] results in decreased expression of NR1H4 mRNA (PMID 33819548)
- kaempferol analog inhibits the reaction [Acetaminophen results in decreased expression of NR1H4 mRNA] (PMID 36150480)
- [Glycochenodeoxycholic Acid co-treated with Deoxycholic Acid co-treated with Chenodeoxycholic Acid co-treated with Glycodeoxycholic Acid co-treated with Glycocholic Acid co-treated with Acetaminophen] results in decreased expression of NR1I2 mRNA (PMID 33819548)
- [Glycochenodeoxycholic Acid co-treated with Deoxycholic Acid co-treated with Chenodeoxycholic Acid co-treated with Glycodeoxycholic Acid co-treated with Glycocholic Acid co-treated with Acetaminophen] results in decreased expression of NR1I3 mRNA (PMID 33819548)
- NR1I3 protein results in increased susceptibility to Acetaminophen (PMID 15764585)
- Acetaminophen binds to and affects the activity of NR3C1 protein (PMID 29777833)
- PAAF1 gene polymorphism affects the susceptibility to Acetaminophen (PMID 26104854)
- PACSIN2 gene polymorphism affects the susceptibility to Acetaminophen (PMID 26104854)
- [Glycochenodeoxycholic Acid co-treated with Deoxycholic Acid co-treated with Chenodeoxycholic Acid co-treated with Glycodeoxycholic Acid co-treated with Glycocholic Acid co-treated with Acetaminophen] results in decreased expression of PAH mRNA (PMID 33819548)
- [Acetaminophen co-treated with [ferric nitrate results in increased abundance of Iron]] results in increased cleavage of PARP1 protein (PMID 31678598)
- Acetylcysteine inhibits the reaction [Acetaminophen results in increased expression of PARP1 mRNA] (PMID 33971260)
- Rifampin inhibits the reaction [[Acetaminophen co-treated with [ferric nitrate results in increased abundance of Iron]] results in increased cleavage of PARP1 protein] (PMID 31678598)
- [Dietary Carbohydrates co-treated with Acetaminophen] results in decreased expression of PDCD4 mRNA (PMID 17093179)
- PFDN1 gene polymorphism affects the susceptibility to Acetaminophen (PMID 26104854)
- [Glycochenodeoxycholic Acid co-treated with Deoxycholic Acid co-treated with Chenodeoxycholic Acid co-treated with Glycodeoxycholic Acid co-treated with Glycocholic Acid co-treated with Acetaminophen] results in increased expression of PIK3C2A mRNA (PMID 33819548)
- PIK3C2B gene polymorphism affects the susceptibility to Acetaminophen (PMID 26104854)
- [Glycochenodeoxycholic Acid co-treated with Deoxycholic Acid co-treated with Chenodeoxycholic Acid co-treated with Glycodeoxycholic Acid co-treated with Glycocholic Acid co-treated with Acetaminophen] results in decreased expression of PIK3C2G mRNA (PMID 33819548)
- [Glycochenodeoxycholic Acid co-treated with Deoxycholic Acid co-treated with Chenodeoxycholic Acid co-treated with Glycodeoxycholic Acid co-treated with Glycocholic Acid co-treated with Acetaminophen] results in increased expression of PIK3R3 mRNA (PMID 33819548)
- PIN1 gene polymorphism affects the susceptibility to Acetaminophen (PMID 26104854)
- PKIG gene polymorphism affects the susceptibility to Acetaminophen (PMID 26104854)
- PLEKHJ1 gene polymorphism affects the susceptibility to Acetaminophen (PMID 26104854)
- PLOD3 gene polymorphism affects the susceptibility to Acetaminophen (PMID 26104854)
- PNPLA8 gene polymorphism affects the susceptibility to Acetaminophen (PMID 26104854)
- [Acetaminophen co-treated with Lipopolysaccharides] results in increased expression of POLG2 mRNA (PMID 31059760)
- [Acetaminophen co-treated with Lipopolysaccharides] results in increased expression of PPA2 mRNA (PMID 31059760)
- Triiodothyronine inhibits the reaction [Acetaminophen results in decreased expression of PPARA mRNA] (PMID 35662663)
- [Acetaminophen co-treated with Glycochenodeoxycholic Acid co-treated with Deoxycholic Acid co-treated with Chenodeoxycholic Acid co-treated with Glycodeoxycholic Acid co-treated with Glycocholic Acid] results in increased expression of PPM1L mRNA (PMID 34589561)
- [Glycochenodeoxycholic Acid co-treated with Deoxycholic Acid co-treated with Chenodeoxycholic Acid co-treated with Glycodeoxycholic Acid co-treated with Glycocholic Acid co-treated with Acetaminophen] results in increased expression of PPP1R3C mRNA (PMID 33819548)
- [Chlorogenic Acid co-treated with Acetaminophen] results in decreased expression of PPP2R1A protein (PMID 29136249)
- PPP2R3A gene polymorphism affects the susceptibility to Acetaminophen (PMID 26104854)
- [Chlorogenic Acid co-treated with Acetaminophen] results in decreased expression of PPP5C protein (PMID 29136249)
- [Acetaminophen co-treated with Lipopolysaccharides] results in increased expression of PRDX1 mRNA (PMID 31059760)
- [Acetaminophen co-treated with Lipopolysaccharides] results in decreased expression of PRDX3 mRNA (PMID 31059760)
- [Acetaminophen co-treated with Lipopolysaccharides] results in decreased expression of PRDX5 mRNA (PMID 31059760)
- PREP gene polymorphism affects the susceptibility to Acetaminophen (PMID 26104854)
- [Dietary Carbohydrates co-treated with Acetaminophen] results in decreased expression of PRKCH mRNA (PMID 17093179)
- PRKCI gene polymorphism affects the susceptibility to Acetaminophen (PMID 26104854)
- [Dietary Carbohydrates co-treated with Acetaminophen] results in decreased expression of PRKCQ mRNA (PMID 17093179)
- [Glycochenodeoxycholic Acid co-treated with Deoxycholic Acid co-treated with Chenodeoxycholic Acid co-treated with Glycodeoxycholic Acid co-treated with Glycocholic Acid co-treated with Acetaminophen] results in increased expression of PRKD3 mRNA (PMID 33819548)
- PRMT1 gene polymorphism affects the susceptibility to Acetaminophen (PMID 26104854)
- PRRG4 gene polymorphism affects the susceptibility to Acetaminophen (PMID 26104854)
- [Dietary Carbohydrates co-treated with Acetaminophen] results in increased expression of PSAP mRNA (PMID 17093179)
- PSMB10 gene polymorphism affects the susceptibility to Acetaminophen (PMID 26104854)
- PSMB8 gene polymorphism affects the susceptibility to Acetaminophen (PMID 26104854)
- PTPMT1 gene polymorphism affects the susceptibility to Acetaminophen (PMID 26104854)
- PTPRK gene polymorphism affects the susceptibility to Acetaminophen (PMID 26104854)
- [Acetaminophen co-treated with Glycochenodeoxycholic Acid co-treated with Deoxycholic Acid co-treated with Chenodeoxycholic Acid co-treated with Glycodeoxycholic Acid co-treated with Glycocholic Acid] results in increased expression of PTX3 mRNA (PMID 34589561)
- [Dietary Carbohydrates co-treated with Acetaminophen] results in increased expression of PYGL mRNA (PMID 17093179)
- [Acetaminophen co-treated with Glycochenodeoxycholic Acid co-treated with Deoxycholic Acid co-treated with Chenodeoxycholic Acid co-treated with Glycodeoxycholic Acid co-treated with Glycocholic Acid] results in increased expression of QPCT mRNA (PMID 34589561)
- RAB20 gene polymorphism affects the susceptibility to Acetaminophen (PMID 26104854)
- Acetylcysteine inhibits the reaction [Acetaminophen results in increased expression of RAD1 mRNA] (PMID 33971260)
- Acetylcysteine inhibits the reaction [Acetaminophen results in increased expression of RAD51B mRNA] (PMID 33971260)
- Acetylcysteine inhibits the reaction [Acetaminophen results in decreased expression of RAD9A mRNA] (PMID 33971260)
- caffeic acid inhibits the reaction [Acetaminophen results in increased phosphorylation of RAF1 protein] (PMID 27720869)
- [Acetaminophen co-treated with Lipopolysaccharides] results in decreased expression of RARS2 mRNA (PMID 31059760)
- [Glycochenodeoxycholic Acid co-treated with Deoxycholic Acid co-treated with Chenodeoxycholic Acid co-treated with Glycodeoxycholic Acid co-treated with Glycocholic Acid co-treated with Acetaminophen] results in increased expression of RASD1 mRNA (PMID 33819548)
- [Dietary Carbohydrates co-treated with Acetaminophen] results in decreased expression of RASGRP1 mRNA (PMID 17093179)
- RBPMS-AS1 gene polymorphism affects the susceptibility to Acetaminophen (PMID 26104854)
- [Glycochenodeoxycholic Acid co-treated with Deoxycholic Acid co-treated with Chenodeoxycholic Acid co-treated with Glycodeoxycholic Acid co-treated with Glycocholic Acid co-treated with Acetaminophen] results in decreased expression of RDH16 mRNA (PMID 33819548)
- [Glycochenodeoxycholic Acid co-treated with Deoxycholic Acid co-treated with Chenodeoxycholic Acid co-treated with Glycodeoxycholic Acid co-treated with Glycocholic Acid co-treated with Acetaminophen] results in decreased expression of REEP5 mRNA (PMID 33819548)
- RILPL2 gene polymorphism affects the susceptibility to Acetaminophen (PMID 26104854)
- RNF125 gene polymorphism affects the susceptibility to Acetaminophen (PMID 26104854)
- RTN3 gene polymorphism affects the susceptibility to Acetaminophen (PMID 26104854)
- [Acetaminophen co-treated with Lipopolysaccharides] affects the expression of SARS2 mRNA (PMID 31059760)
- [Glycochenodeoxycholic Acid co-treated with Deoxycholic Acid co-treated with Chenodeoxycholic Acid co-treated with Glycodeoxycholic Acid co-treated with Glycocholic Acid co-treated with Acetaminophen] results in decreased expression of SCD mRNA (PMID 33819548)
- [Dietary Carbohydrates co-treated with Acetaminophen] results in decreased expression of SCP2 mRNA (PMID 17093179)
- [Glycochenodeoxycholic Acid co-treated with Deoxycholic Acid co-treated with Chenodeoxycholic Acid co-treated with Glycodeoxycholic Acid co-treated with Glycocholic Acid co-treated with Acetaminophen] results in decreased expression of SCP2 mRNA (PMID 33819548)
- [Glycochenodeoxycholic Acid co-treated with Deoxycholic Acid co-treated with Chenodeoxycholic Acid co-treated with Glycodeoxycholic Acid co-treated with Glycocholic Acid co-treated with Acetaminophen] results in increased expression of SDC2 mRNA (PMID 33819548)
- [Acetaminophen co-treated with Lipopolysaccharides] affects the expression of SDHA mRNA (PMID 31059760)
- [Acetaminophen co-treated with Lipopolysaccharides] results in decreased expression of SDHB mRNA (PMID 31059760)
- SEC61A1 gene polymorphism affects the susceptibility to Acetaminophen (PMID 26104854)
- SELENOM gene polymorphism affects the susceptibility to Acetaminophen (PMID 26104854)
- [Acetaminophen co-treated with Glycochenodeoxycholic Acid co-treated with Deoxycholic Acid co-treated with Chenodeoxycholic Acid co-treated with Glycodeoxycholic Acid co-treated with Glycocholic Acid] results in decreased expression of SERPINA7 mRNA (PMID 34589561)
- [Glycochenodeoxycholic Acid co-treated with Deoxycholic Acid co-treated with Chenodeoxycholic Acid co-treated with Glycodeoxycholic Acid co-treated with Glycocholic Acid co-treated with Acetaminophen] results in increased expression of SERPINE1 mRNA (PMID 33819548)
- [Acetaminophen co-treated with Glycochenodeoxycholic Acid co-treated with Deoxycholic Acid co-treated with Chenodeoxycholic Acid co-treated with Glycodeoxycholic Acid co-treated with Glycocholic Acid] results in increased expression of SHISA2 mRNA (PMID 34589561)
- [Dietary Carbohydrates co-treated with Acetaminophen] results in increased expression of SIGLEC5 mRNA (PMID 17093179)
- SIRT1 affects the reaction [Acetaminophen results in increased expression of SOD2 mRNA] (PMID 31077331)
- SIRT1 affects the susceptibility to Acetaminophen (PMID 31077331)
- [Glycochenodeoxycholic Acid co-treated with Deoxycholic Acid co-treated with Chenodeoxycholic Acid co-treated with Glycodeoxycholic Acid co-treated with Glycocholic Acid co-treated with Acetaminophen] results in decreased expression of SLC10A1 mRNA (PMID 33819548)
- [Glycochenodeoxycholic Acid co-treated with Deoxycholic Acid co-treated with Chenodeoxycholic Acid co-treated with Glycodeoxycholic Acid co-treated with Glycocholic Acid co-treated with Acetaminophen] results in decreased expression of SLC10A7 mRNA (PMID 33819548)
- [Glycochenodeoxycholic Acid co-treated with Deoxycholic Acid co-treated with Chenodeoxycholic Acid co-treated with Glycodeoxycholic Acid co-treated with Glycocholic Acid co-treated with Acetaminophen] results in increased expression of SLC12A2 mRNA (PMID 33819548)
- [Glycochenodeoxycholic Acid co-treated with Deoxycholic Acid co-treated with Chenodeoxycholic Acid co-treated with Glycodeoxycholic Acid co-treated with Glycocholic Acid co-treated with Acetaminophen] results in decreased expression of SLC17A1 mRNA (PMID 33819548)
- [Acetaminophen co-treated with Glycochenodeoxycholic Acid co-treated with Deoxycholic Acid co-treated with Chenodeoxycholic Acid co-treated with Glycodeoxycholic Acid co-treated with Glycocholic Acid] results in increased expression of SLC1A4 mRNA (PMID 34589561)
- [Glycochenodeoxycholic Acid co-treated with Deoxycholic Acid co-treated with Chenodeoxycholic Acid co-treated with Glycodeoxycholic Acid co-treated with Glycocholic Acid co-treated with Acetaminophen] results in decreased expression of SLC22A1 mRNA (PMID 33819548)
- Acetaminophen inhibits the reaction [SLC22A7 protein results in increased transport of Tetracycline] (PMID 15901346)
- SLC29A3 gene polymorphism affects the susceptibility to Acetaminophen (PMID 26104854)
- SLC38A7 gene polymorphism affects the susceptibility to Acetaminophen (PMID 26104854)
- [Acetaminophen co-treated with Glycochenodeoxycholic Acid co-treated with Deoxycholic Acid co-treated with Chenodeoxycholic Acid co-treated with Glycodeoxycholic Acid co-treated with Glycocholic Acid] results in increased expression of SLC4A7 mRNA (PMID 34589561)
- [Acetaminophen co-treated with Glycochenodeoxycholic Acid co-treated with Deoxycholic Acid co-treated with Chenodeoxycholic Acid co-treated with Glycodeoxycholic Acid co-treated with Glycocholic Acid] results in increased expression of SLC7A11 mRNA (PMID 34589561)
- [Glycochenodeoxycholic Acid co-treated with Deoxycholic Acid co-treated with Chenodeoxycholic Acid co-treated with Glycodeoxycholic Acid co-treated with Glycocholic Acid co-treated with Acetaminophen] results in decreased expression of SLCO1B1 mRNA (PMID 33819548)
- [Glycochenodeoxycholic Acid co-treated with Deoxycholic Acid co-treated with Chenodeoxycholic Acid co-treated with Glycodeoxycholic Acid co-treated with Glycocholic Acid co-treated with Acetaminophen] results in decreased expression of SLCO1B3 mRNA (PMID 33819548)
- [Acetaminophen co-treated with Glycochenodeoxycholic Acid co-treated with Deoxycholic Acid co-treated with Chenodeoxycholic Acid co-treated with Glycodeoxycholic Acid co-treated with Glycocholic Acid] results in increased expression of SLFN5 mRNA (PMID 34589561)
- SMIM20 gene polymorphism affects the susceptibility to Acetaminophen (PMID 26104854)
- SMYD3 gene polymorphism affects the susceptibility to Acetaminophen (PMID 26104854)
- SNHG33 gene polymorphism affects the susceptibility to Acetaminophen (PMID 26104854)
- SOCS3 protein affects the reaction [Acetaminophen results in decreased phosphorylation of and affects the localization of STAT3 protein] (PMID 39032760)
- SOCS3 protein affects the reaction [Acetaminophen results in decreased phosphorylation of STAT3 protein] (PMID 39032760)
- N-acetylsphingosine promotes the reaction [Acetaminophen results in decreased activity of SOD1 protein] (PMID 33959992)
- oltipraz inhibits the reaction [Acetaminophen results in decreased activity of SOD1 protein] (PMID 33959992)
- pyrazolanthrone inhibits the reaction [Acetaminophen results in decreased activity of SOD1 protein] (PMID 33959992)
- [Acetaminophen co-treated with Lipopolysaccharides] results in increased expression of SOD2 mRNA (PMID 31059760)
- [Glycochenodeoxycholic Acid co-treated with Deoxycholic Acid co-treated with Chenodeoxycholic Acid co-treated with Glycodeoxycholic Acid co-treated with Glycocholic Acid co-treated with Acetaminophen] results in increased expression of SOD2 mRNA (PMID 33819548)
- [Glycochenodeoxycholic Acid co-treated with Deoxycholic Acid co-treated with Chenodeoxycholic Acid co-treated with Glycodeoxycholic Acid co-treated with Glycocholic Acid co-treated with Acetaminophen] results in decreased expression of SORL1 mRNA (PMID 33819548)
- Quercetin inhibits the reaction [Acetaminophen results in decreased expression of SQSTM mRNA] (PMID 25881548)
- Chlorogenic Acid inhibits the reaction [Acetaminophen results in decreased expression of SQSTM1 protein] (PMID 29136249)
- [Glycochenodeoxycholic Acid co-treated with Deoxycholic Acid co-treated with Chenodeoxycholic Acid co-treated with Glycodeoxycholic Acid co-treated with Glycocholic Acid co-treated with Acetaminophen] results in decreased expression of SREBF1 mRNA (PMID 33819548)
- [Acetaminophen co-treated with Lipopolysaccharides] affects the expression of SSBP1 mRNA (PMID 31059760)
- STARD7 gene polymorphism affects the susceptibility to Acetaminophen (PMID 26104854)
- Acetaminophen results in decreased phosphorylation of and affects the localization of STAT3 protein (PMID 39032760)
- [Acetaminophen co-treated with Glycochenodeoxycholic Acid co-treated with Deoxycholic Acid co-treated with Chenodeoxycholic Acid co-treated with Glycodeoxycholic Acid co-treated with Glycocholic Acid] results in increased expression of STON2 mRNA (PMID 34589561)
- [Acetaminophen co-treated with Oxygen deficiency] results in decreased expression of SULT1A1 mRNA (PMID 33811995)
- [Acetaminophen co-treated with Oxygen deficiency] results in decreased expression of SULT1E1 mRNA (PMID 33811995)
- [Acetaminophen co-treated with Glycochenodeoxycholic Acid co-treated with Deoxycholic Acid co-treated with Chenodeoxycholic Acid co-treated with Glycodeoxycholic Acid co-treated with Glycocholic Acid] results in decreased expression of SULT2A1 mRNA (PMID 34589561)
- [Acetaminophen co-treated with Oxygen deficiency] results in decreased expression of SULT2A1 mRNA (PMID 33811995)
- [Glycochenodeoxycholic Acid co-treated with Deoxycholic Acid co-treated with Chenodeoxycholic Acid co-treated with Glycodeoxycholic Acid co-treated with Glycocholic Acid co-treated with Acetaminophen] results in decreased expression of SULT2A1 mRNA (PMID 33819548)
- Oxygen deficiency inhibits the reaction [Acetaminophen results in increased expression of SULT2A1 mRNA] (PMID 33811995)
- Acetylcysteine inhibits the reaction [Acetaminophen results in increased expression of SUMO1 mRNA] (PMID 33971260)
- SUMO3 gene polymorphism affects the susceptibility to Acetaminophen (PMID 26104854)
- SWI5 gene polymorphism affects the susceptibility to Acetaminophen (PMID 26104854)
- [Acetaminophen co-treated with Glycochenodeoxycholic Acid co-treated with Deoxycholic Acid co-treated with Chenodeoxycholic Acid co-treated with Glycodeoxycholic Acid co-treated with Glycocholic Acid] results in increased expression of TAC1 mRNA (PMID 34589561)
- [Acetaminophen co-treated with Lipopolysaccharides] results in decreased expression of TACO1 mRNA (PMID 31059760)
- [Acetaminophen co-treated with Lipopolysaccharides] results in decreased expression of TARS2 mRNA (PMID 31059760)
- TCF20 gene polymorphism affects the susceptibility to Acetaminophen (PMID 26104854)
- [Acetaminophen co-treated with Lipopolysaccharides] results in increased expression of TFAM mRNA (PMID 31059760)
- [Acetaminophen co-treated with Lipopolysaccharides] results in decreased expression of TFB1M mRNA (PMID 31059760)
- [Acetaminophen co-treated with Lipopolysaccharides] results in decreased expression of TFB2M mRNA (PMID 31059760)
- [Glycochenodeoxycholic Acid co-treated with Deoxycholic Acid co-treated with Chenodeoxycholic Acid co-treated with Glycodeoxycholic Acid co-treated with Glycocholic Acid co-treated with Acetaminophen] results in decreased expression of TFPI mRNA (PMID 33819548)
- TIMM9 gene polymorphism affects the susceptibility to Acetaminophen (PMID 26104854)
- [Glycochenodeoxycholic Acid co-treated with Deoxycholic Acid co-treated with Chenodeoxycholic Acid co-treated with Glycodeoxycholic Acid co-treated with Glycocholic Acid co-treated with Acetaminophen] results in decreased expression of TJP2 mRNA (PMID 33819548)
- [Glycochenodeoxycholic Acid co-treated with Deoxycholic Acid co-treated with Chenodeoxycholic Acid co-treated with Glycodeoxycholic Acid co-treated with Glycocholic Acid co-treated with Acetaminophen] results in increased expression of TLR3 mRNA (PMID 33819548)
- [Acetaminophen co-treated with Lipopolysaccharides] results in increased expression of TLR4 mRNA (PMID 31059760)
- [Glycochenodeoxycholic Acid co-treated with Deoxycholic Acid co-treated with Chenodeoxycholic Acid co-treated with Glycodeoxycholic Acid co-treated with Glycocholic Acid co-treated with Acetaminophen] results in decreased expression of TLR4 mRNA (PMID 33819548)
- [Acetaminophen co-treated with Glycochenodeoxycholic Acid co-treated with Deoxycholic Acid co-treated with Chenodeoxycholic Acid co-treated with Glycodeoxycholic Acid co-treated with Glycocholic Acid] results in decreased expression of TM4SF4 mRNA (PMID 34589561)
- TMEM139 gene polymorphism affects the susceptibility to Acetaminophen (PMID 26104854)
- TMEM177 gene polymorphism affects the susceptibility to Acetaminophen (PMID 26104854)
- TMEM9 gene polymorphism affects the susceptibility to Acetaminophen (PMID 26104854)
- [Acetaminophen co-treated with Lipopolysaccharides] results in increased expression of TNF mRNA (PMID 31059760)
- Acetaminophen promotes the reaction [Mustard Gas results in increased secretion of TNF protein] (PMID 31048000)
- Acetylcysteine inhibits the reaction [Acetaminophen results in increased expression of TNF mRNA] (PMID 26801986)
- carvacrol inhibits the reaction [Acetaminophen results in increased expression of TNF mRNA] (PMID 26801986)
- Thymol inhibits the reaction [Acetaminophen results in increased expression of TNF mRNA] (PMID 26801986)
- [Acetaminophen co-treated with Lipopolysaccharides] results in increased expression of TNFAIP1 mRNA (PMID 31059760)
- [Acetaminophen co-treated with Lipopolysaccharides] results in increased expression of TNFAIP6 mRNA (PMID 31059760)
- [Acetaminophen co-treated with Lipopolysaccharides] affects the expression of TNFAIP8L2 mRNA (PMID 31059760)
- [Acetaminophen co-treated with Lipopolysaccharides] results in increased expression of TNFRSF1B mRNA (PMID 31059760)
